Tkfc (RGD:1311026)
Organism: Rattus norvegicus
Type: Gene Ontology causal activity model

Activities:
1. triokinase activity, enabled by Tkfc [direct assay: PMID 8166629]
Other statements:
- Tkfc (located in cytosol) [direct assay: PMID 8166629]

Gene products: Tkfc